NOXO1: pathway-derived functional interactions
Reactome functional interaction network. Organism: Homo sapiens.

- NOXO1 is functionally linked, without direction, to [same complex, shared input] DVL2, FZD7, RAC1, RAC3, WNT5A.
- NOXO1 is functionally linked, without direction, to [same complex] CYBA, NOX1, NOXA1.